Curated chemical-gene interactions, Comparative Toxicogenomics Database (part 2 of 2)
Organism: Rattus norvegicus

- the compound inhibits the reaction [Dexamethasone results in increased expression of NR1I2 mRNA] (PMID 20599767)
- the compound binds to and results in decreased activity of NR3C1 protein (PMID 11502894, 22039522, 26289146)
- [the compound binds to and results in decreased activity of NR3C1 protein] inhibits the reaction [Corticosterone results in increased expression of PTGS2 mRNA] (PMID 18650268)
- [the compound binds to and results in decreased activity of NR3C1 protein] inhibits the reaction [Corticosterone results in increased expression of PTGS2 protein] (PMID 18650268)
- [the compound binds to and results in decreased activity of NR3C1 protein] which results in decreased susceptibility to Morphine (PMID 15014116)
- the compound inhibits the reaction [Corticosterone promotes the reaction [NR3C1 protein binds to PTGS2 promoter]] (PMID 18650268)
- the compound inhibits the reaction [Dexamethasone affects the localization of NR3C1 protein] (PMID 18556366)
- NR3C1 protein binds to the compound (PMID 1597467)
- the compound inhibits the reaction [Dexamethasone results in increased expression of NRG1 protein] (PMID 34189720)
- the compound inhibits the reaction [Dexamethasone inhibits the reaction [Arsanilic Acid results in decreased expression of NTRK2 mRNA]] (PMID 30628712)
- the compound inhibits the reaction [Dexamethasone inhibits the reaction [Arsanilic Acid results in decreased expression of NTRK2 protein]] (PMID 30628712)
- the compound inhibits the reaction [Progesterone results in decreased activity of P2RX3 protein] (PMID 21178388)
- the compound inhibits the reaction [Hydrocortisone results in increased expression of PCK1 mRNA] (PMID 26647222)
- the compound inhibits the reaction [Corticosterone results in increased expression of PDE2A protein] (PMID 22850435)
- the compound inhibits the reaction [Progesterone results in increased expression of PER1 mRNA] (PMID 17761890)
- the compound binds to and results in decreased activity of PGR protein (PMID 19215433, 19570671)
- [the compound binds to and results in decreased activity of PGR protein] which results in decreased susceptibility to Progesterone (PMID 20726854)
- the compound inhibits the reaction [Progesterone results in increased expression of PGR mRNA] (PMID 10888668)
- the compound inhibits the reaction [progesterone-11-bovine serum albumin inhibits the reaction [bisphenol A results in increased phosphorylation of PLN protein]] (PMID 28324061)
- the compound inhibits the reaction [Progesterone inhibits the reaction [bisphenol A results in increased phosphorylation of PLN protein]] (PMID 28324061)
- the compound inhibits the reaction [Dexamethasone results in decreased expression of POMC mRNA] (PMID 32445661)
- the compound inhibits the reaction [[Oxygen deficiency co-treated with Blood Glucose deficiency] results in decreased expression of PPARG protein] (PMID 30229846)
- the compound promotes the reaction [estradiol 3-benzoate results in increased secretion of PRL protein] (PMID 2159045)
- the compound inhibits the reaction [Progesterone results in increased expression of PRPSAP1 mRNA] (PMID 10888668)
- the compound results in increased expression of and affects the localization of PTGER1 protein (PMID 19801535)
- the compound results in increased expression of and affects the localization of PTGER3 protein (PMID 19801535)
- the compound inhibits the reaction [Dexamethasone results in increased expression of PTGS2 protein] (PMID 18650268)
- the compound inhibits the reaction [Hydrocortisone results in increased expression of PTGS2 protein] (PMID 18650268)
- the compound inhibits the reaction [Progesterone results in increased expression of PTK2 protein] (PMID 20959644)
- the compound inhibits the reaction [Dexamethasone results in decreased expression of PVALB protein] (PMID 34189720)
- the compound inhibits the reaction [Progesterone results in increased expression of RAP1B mRNA] (PMID 10888668)
- [the compound co-treated with Paraquat] results in increased expression of RELA protein (PMID 24812154)
- the compound inhibits the reaction [Dexamethasone results in decreased expression of RET mRNA] (PMID 30359671)
- the compound inhibits the reaction [Triclosan results in increased expression of S100G mRNA] (PMID 22062131)
- the compound inhibits the reaction [Triclosan results in increased expression of S100G protein] (PMID 22062131)
- the compound inhibits the reaction [Dexamethasone results in increased expression of SGK1 mRNA] (PMID 15793248, 17690134)
- the compound inhibits the reaction [Dexamethasone results in decreased expression of SIRT1 mRNA] (PMID 33619658)
- the compound inhibits the reaction [Dexamethasone inhibits the reaction [Arsanilic Acid results in decreased expression of SLC12A5 mRNA]] (PMID 30628712)
- the compound inhibits the reaction [Dexamethasone inhibits the reaction [Arsanilic Acid results in decreased expression of SLC12A5 protein]] (PMID 30628712)
- the compound inhibits the reaction [Dexamethasone promotes the reaction [Fructose results in increased activity of SLC2A5 protein]] (PMID 18556366)
- the compound inhibits the reaction [Dexamethasone promotes the reaction [Fructose results in increased expression of SLC2A5 mRNA]] (PMID 18556366)
- the compound inhibits the reaction [Dexamethasone results in increased expression of SLC30A2 mRNA] (PMID 20133611)
- Dexamethasone inhibits the reaction [the compound results in increased expression of SOD2 mRNA] (PMID 9038369)
- the compound inhibits the reaction [Progesterone results in decreased expression of SOD2 mRNA] (PMID 16195479)
- the compound inhibits the reaction [Progesterone results in decreased expression of SOD3 mRNA] (PMID 16195479)
- the compound inhibits the reaction [Progesterone results in increased expression of SPHK1 mRNA] (PMID 17164439)
- the compound inhibits the reaction [Corticosterone results in decreased expression of STAR mRNA] (PMID 37972751)
- the compound inhibits the reaction [Corticosterone results in decreased expression of STAR protein] (PMID 37972751)
- the compound inhibits the reaction [Dexamethasone results in increased expression of SULT1A1 mRNA] (PMID 9566755)
- the compound inhibits the reaction [Dexamethasone results in increased activity of TAT protein] (PMID 15698539)
- the compound inhibits the reaction [Dexamethasone results in increased expression of TAT mRNA] (PMID 20599767, 9566755)
- the compound inhibits the reaction [Hydrocortisone results in increased expression of TAT mRNA] (PMID 26647222)
- the compound inhibits the reaction [Corticosterone results in decreased expression of TGFBR1 mRNA] (PMID 32663519)
- the compound inhibits the reaction [Monocrotophos results in increased activity of TH protein] (PMID 22305719)
- the compound inhibits the reaction [[Oxygen deficiency co-treated with Blood Glucose deficiency] results in decreased expression of TIMP1 protein] (PMID 30229846)
- [the compound co-treated with Paraquat] results in increased expression of TNF protein (PMID 24812154)
- the compound inhibits the reaction [[Oxygen deficiency co-treated with Blood Glucose deficiency] results in increased expression of TNF protein] (PMID 30229846)
- TNF protein affects the susceptibility to the compound (PMID 12843254)
- the compound inhibits the reaction [Corticosterone results in increased expression of TNFRSF11B mRNA] (PMID 29981921)
- the compound inhibits the reaction [Corticosterone results in decreased expression of TNFSF11 mRNA] (PMID 29981921)
- the compound inhibits the reaction [Amphetamine results in increased expression of TREX1 mRNA] (PMID 20298760)

Effects on cell and tissue processes:
- the compound inhibits the reaction [Dexamethasone results in increased apoptotic DNA fragmentation], in Lymphocytes, Cell Line, Tumor (PMID 7777588)
- the compound inhibits the reaction [Dexamethasone inhibits the reaction [Arsanilic Acid results in increased apoptotic process]], in Brain (PMID 30628712)
- the compound inhibits the reaction [Dexamethasone inhibits the reaction [Camptothecin results in increased apoptotic process]], in Neuroglia, Cell Line, Tumor (PMID 19339209)
- the compound inhibits the reaction [Dexamethasone results in increased apoptotic process], in Hippocampus (PMID 11311531)
- the compound inhibits the reaction [Dexamethasone results in increased apoptotic process], in Neostriatum (PMID 11311531)
- the compound inhibits the reaction [progesterone-11-bovine serum albumin inhibits the reaction [bisphenol A affects calcium ion homeostasis]], in Myocytes, Cardiac, Sarcoplasmic Reticulum (PMID 28324061)
- the compound inhibits the reaction [Progesterone inhibits the reaction [bisphenol A affects calcium ion homeostasis]], in Myocytes, Cardiac, Sarcoplasmic Reticulum (PMID 28324061)
- the compound inhibits the reaction [progesterone-11-bovine serum albumin inhibits the reaction [bisphenol A results in increased cardiac muscle cell contraction]], in Heart Ventricles, Myocytes, Cardiac (PMID 28324061)
- the compound inhibits the reaction [Progesterone inhibits the reaction [bisphenol A results in increased cardiac muscle cell contraction]], in Heart Ventricles, Myocytes, Cardiac (PMID 28324061)
- the compound inhibits the reaction [ginsenoside Rg1 inhibits the reaction [Rotenone results in increased cell death]], in Substantia Nigra, Neurons, Cells, Cultured (PMID 17123556)
- the compound inhibits the reaction [Progesterone results in increased cell migration], in Oligodendroglia, Cell Line (PMID 19853640)
- the compound inhibits the reaction [Corticosterone results in decreased cell population proliferation], in Embryonic Structures, Neural Stem Cells (PMID 16707792)
- the compound inhibits the reaction [Dexamethasone results in decreased cell population proliferation], in Embryonic Structures, Neural Stem Cells (PMID 16707792)
- the compound inhibits the reaction [Dexamethasone results in increased GABAergic neuron differentiation], in Hypothalamus, Neurons, Cells, Cultured (PMID 32445661)
- the compound inhibits the reaction [Dexamethasone results in decreased glutamatergic neuron differentiation], in Hypothalamus, Neurons, Cells, Cultured (PMID 32445661)
- [the compound co-treated with Paraquat] results in decreased glutathione biosynthetic process, in Lung (PMID 24812154)
- NFE2L2 protein inhibits the reaction [[the compound co-treated with Paraquat] results in decreased glutathione biosynthetic process], in Lung (PMID 24812154)
- [the compound co-treated with Paraquat] results in decreased glutathione peroxidase activity, in Lung (PMID 24812154)
- NFE2L2 protein inhibits the reaction [[the compound co-treated with Paraquat] results in decreased glutathione peroxidase activity], in Lung (PMID 24812154)
- the compound inhibits the reaction [Corticosterone results in decreased histone H3-K9 acetylation], in Knee, Cartilage, Articular, Chondrocytes, Cells, Cultured (PMID 29660438)
- the compound inhibits the reaction [[Corticosterone results in decreased histone H3-K9 acetylation] which results in decreased expression of COL2A1 mRNA], in Cartilage, Articular, Chondrocytes, Cells, Cultured (PMID 32663519)
- the compound inhibits the reaction [[Corticosterone results in decreased histone H3-K9 acetylation] which results in decreased expression of SOX9 mRNA], in Cartilage, Articular, Chondrocytes, Cells, Cultured (PMID 32663519)
- the compound inhibits the reaction [[Corticosterone results in decreased histone H3-K9 acetylation] which results in decreased expression of TGFBR1 mRNA], in Cartilage, Articular, Chondrocytes, Cells, Cultured (PMID 32663519)
- the compound inhibits the reaction [Dexamethasone results in decreased histone H3-K9 acetylation], in Fetus, Kidney, Mesenchymal Stem Cells, Cells, Cultured (PMID 30359671)
- the compound inhibits the reaction [Corticosterone results in increased hypermethylation of CpG island], in Testis (PMID 37972751)
- [the compound co-treated with Paraquat] results in increased lipid biosynthetic process, in Lung (PMID 24812154)
- NFE2L2 protein inhibits the reaction [[the compound co-treated with Paraquat] results in increased lipid catabolic process], in Lung (PMID 24812154)
- the compound results in decreased multicellular organismal response to stress, in Nucleus Accumbens (PMID 26289146)
- [the compound results in decreased multicellular organismal response to stress] which results in increased phosphorylation of and results in increased activity of CREB1 protein, in Nucleus Accumbens (PMID 26289146)
- [the compound results in decreased multicellular organismal response to stress] which results in increased positive regulation of long-term synaptic potentiation, in Nucleus Accumbens (PMID 26289146)
- the compound results in decreased multicellular organismal water homeostasis, in Plasma (PMID 35786681)
- the compound inhibits the reaction [Dexamethasone results in increased negative regulation of insulin secretion], in Insulin-Secreting Cells, Cell Line, Tumor (PMID 32791177)
- the compound results in increased negative regulation of long-term synaptic potentiation, in Nucleus Accumbens (PMID 26289146)
- [bisphenol A diglycidyl ether results in increased negative regulation of response to drug] which results in decreased susceptibility to the compound, in Brain (PMID 30229846)
- the compound inhibits the reaction [[Corticosterone results in increased negative regulation of testosterone biosynthetic process] which results in decreased abundance of Testosterone], in Testis (PMID 37972751)
- the compound results in increased positive regulation of estradiol secretion, in Plasma (PMID 35786681)
- the compound results in increased positive regulation of progesterone secretion, in Plasma (PMID 35786681)
- [[Aldosterone co-treated with the compound] results in increased abundance of Mineralocorticoids] which results in increased positive regulation of sodium ion transport, in Kidney Tubules, Collecting, Cells, Cultured (PMID 1328298)
- benzamil inhibits the reaction [[[Aldosterone co-treated with the compound] results in increased abundance of Mineralocorticoids] which results in increased positive regulation of sodium ion transport], in Kidney Tubules, Collecting, Cells, Cultured (PMID 1328298)
- Colchicine inhibits the reaction [[[Aldosterone co-treated with the compound] results in increased abundance of Mineralocorticoids] which results in increased positive regulation of sodium ion transport], in Kidney Tubules, Collecting, Cells, Cultured (PMID 1328298)
- Cycloheximide inhibits the reaction [[[Aldosterone co-treated with the compound] results in increased abundance of Mineralocorticoids] which results in increased positive regulation of sodium ion transport], in Kidney Tubules, Collecting, Cells, Cultured (PMID 1328298)
- the compound inhibits the reaction [Dexamethasone results in increased positive regulation of urine volume], in Urine (PMID 2719105)
- the compound inhibits the reaction [Ozone results in increased positive regulation of vascular permeability], in Lung, Blood Vessels (PMID 29247675)
- Corticosterone inhibits the reaction [the compound results in decreased regulation of blood pressure], in Blood Vessels (PMID 3692572)
- the compound inhibits the reaction [Dexamethasone results in increased regulation of blood pressure], in Cardiovascular System (PMID 2719105)
- the compound inhibits the reaction [Norepinephrine results in increased regulation of blood pressure], in Blood Vessels (PMID 3692572)
- the compound inhibits the reaction [POMC protein modified form results in increased regulation of blood pressure], in Cardiovascular System (PMID 10100081)
- the compound inhibits the reaction [RU 26988 promotes the reaction [Norepinephrine results in increased regulation of blood pressure]], in Blood Vessels (PMID 3692572)
- the compound inhibits the reaction [RU 26988 results in increased regulation of blood pressure], in Blood Vessels (PMID 3692572)
- the compound results in decreased regulation of blood pressure, in Blood Vessels (PMID 3692572)
- the compound inhibits the reaction [FSHB results in increased response to oxidative stress], in Stomach (PMID 19729004)
- the compound inhibits the reaction [Progesterone results in increased response to oxidative stress], in Stomach (PMID 19729004)
- the compound inhibits the reaction [Potassium Chloride results in increased vasoconstriction], in Aorta, Thoracic (PMID 21757059)
- the compound inhibits the reaction [Serotonin results in increased vasoconstriction], in Aorta, Thoracic (PMID 21757059)
- the compound results in increased vasodilation, in Aorta, Thoracic (PMID 21757059)

Compound: Mifepristone (MeSH D015735)
